ubiquitin carboxyl-terminal hydrolase BAP1
KEGG ortholog K08588
Symbol: BAP1, UCHL2
EC: 3.4.19.12

## Pathways
* Polycomb repressive complex (map03083)

## Diseases
* Kury-Isidor syndrome (H02623)
* Tumor predisposition syndrome (H02624)

## Functional classification
* KEGG Orthology (KO) > Brite Hierarchies > Protein families: metabolism > Peptidases and inhibitors
* KEGG Orthology (KO) > Brite Hierarchies > Protein families: genetic information processing > Ubiquitin system
* KEGG Orthology (KO) > Brite Hierarchies > Protein families: genetic information processing > Chromosome and associated proteins
* Enzymes > 3. Hydrolases > 3.4  Acting on peptide bonds (peptidases) > 3.4.19  Omega peptidases > 3.4.19.12  ubiquitinyl hydrolase 1
* Peptidases and inhibitors > Cysteine peptidases > Family C12: ubiquitin C-terminal hydrolase family
* Ubiquitin system > Deubiquitinating enzyme (DUB) > Ubiquitin-specific proteases (UBPs) > UCH
* Chromosome and associated proteins > Eukaryotic type > Histone modification proteins > Polycomb repressive complex (PRC) and associated proteins > PR-DUB complex

## Genes in model organisms
* Homo sapiens (human): BAP1
* Mus musculus (house mouse): Bap1
* Drosophila melanogaster (fruit fly): caly
* Rattus norvegicus (rat): Bap1
* Danio rerio (zebrafish): bap1

## Cross-references
* GO: 0004843

## References
* Jensen DE et al. BAP1: a novel ubiquitin hydrolase which binds to the BRCA1 RING finger and enhances BRCA1-mediated cell growth suppression. Oncogene 16:1097-112 (1998) PMID:9528852
